Pathway: 7-cyano-7-deazaguanine biosynthesis
Organism: Shewanella baltica (strain OS195)

Class: Purine metabolism

Member: 7-cyano-7-deazaguanine synthase, gene queC (Sbal195_2161), UniProt A9L185, EC 6.3.4.20
  7-carboxy-7-carbaguanine + NH4(+) + 2 ATP => 7-cyano-7-carbaguanine + 2 AMP + 2 diphosphate + 2 H(+) [RHEA:27982]
  7-carboxy-7-carbaguanine + ATP + H(+) => 7-carboxyadenylyl-7-carbaguanine + diphosphate [RHEA:85175]
  7-carboxyadenylyl-7-carbaguanine + NH4(+) => 7-amido-7-carbaguanine + AMP + 2 H(+) [RHEA:85179]
  7-amido-7-carbaguanine + ATP => 7-iminomethyladenylyl-7-carbaguanine + diphosphate [RHEA:85183]
  7-iminomethyladenylyl-7-carbaguanine => 7-cyano-7-carbaguanine + AMP + H(+) [RHEA:85187]
  Cofactors: Zn(2+)
  Function: Catalyzes the ATP-dependent conversion of 7-carboxy-7-deazaguanine (CDG) to 7-cyano-7-deazaguanine (preQ(0)).
  Evidence for the pathway: by sequence model
